EC 5.3.4.1: protein disulfide-isomerase (BRENDA) (part 8 of 20)
Reaction: catalyses the rearrangement of -S-S- bonds in proteins

Inhibitors (-) (continued):
- Estrogens; Homo sapiens [Tsibris 1989]
- ethyl N-[[[(cyanocarbonyl)(2,4-dimethoxyphenyl)amino]thiophen-2-yl]acetyl]glycinate; Homo sapiens [Ali Khan 2014]
- genistein (suppresses binding of proinsulin to PDI, inhibits 66% of PDIs chaperone activity); Homo sapiens [Winter 2002]
- gentamycin analysis of binding and dissociation constants with PDI and PDI domain deletion mutants; Homo sapiens [Horibe 2008]
- iodoacetamide; Bos taurus, Homo sapiens, Rattus norvegicus [Freedman 1988, Hawkins 1991]
- iodoacetamide (alkylation of PDIp by iodoacetamide fully abolishes its enzymatic activity while it still retains most of its chaperone activity); Homo sapiens [Fu 2010]
- iodoacetamide (incubation after pretreatment with DTT or GSH); Rattus norvegicus [Lambert 1984]
- iodoacetamide (pH-dependent inactivation); Bos taurus [Liu 2004]
- iodoacetate; Bos taurus [Hillson 1980, Liu 2004]
- iodoacetate (1 mM, almost complete inhibition after reduction with 0.01 mM DTT. No inhibition in absence of DTT); Glycine max [Kainuma 1995]
- iodoacetate (inactivation by alkylation follows pseudo-first-order kinetics); Bos taurus, Rattus norvegicus [Hawkins 1991]
- isoquercetin; Mus musculus [Lin 2015]
- kanamycin analysis of binding and dissociation constants with PDI and PDI domain deletion mutants; Homo sapiens [Horibe 2008]
- LOC14; Homo sapiens [Soares Moretti 2017]
- MA3 018 (inhibition of protein disulfide isomerase. Treatment of Mn2+-treated endothelial cells abolishes the conversion of integrin alphaVbeta to the ligand-competent high-affinity state); Homo sapiens [Swiatkowska 2008]
- MA3 019 (inhibition of protein disulfide isomerase. Treatment of Mn2+-treated endothelial cells abolishes the conversion of integrin alphaVbeta to the ligand-competent high-affinity state); Homo sapiens [Swiatkowska 2008]
- methyl-methanethiosulfonate (abolishes PDI oxidoreductase but not chaperone activity); Homo sapiens [Versteeg 2007]
- Mg2+ (1 mM, 20% inhibition); Glycine max [Kainuma 1995]
- N-[2-methyl-2-(morpholin-4-yl)propyl]-1,2-benzothiazol-3-amine; Rattus norvegicus [Kaplan 2015]
- N-acetylated-triiodothyronine (0.07 mM, 50% inhibition of tyramine-S-S-poly(D-lysine) reduction); Bos taurus [Gallina 2002]
- N-ethylmaleimide (abolishes PDI oxidoreductase but not chaperone activity); Homo sapiens [Versteeg 2007]
- N-ethylmaleimide (pH-independent inactivation within the range of pH 6.3-7.0); Bos taurus [Liu 2004]
- N-Iodoacetyl-N'-(5-sulfo)-1-naphthyl-diaminoethane (incubation after pretreatment with DTT or GSH); Rattus norvegicus [Lambert 1984]
- NEM (incubation after pretreatment with DTT or GSH); Rattus norvegicus [Lambert 1984]
- neomycin analysis of binding and dissociation constants with PDI and PDI domain deletion mutants; Homo sapiens [Horibe 2008]
- nitazoxanide (a broad-spectrum anti-parasitic drug); Neospora caninum [Mueller 2008]
- nitazoxanide thiazolide derivatives (PDI is inhibited by those thiazolides that also affected parasite proliferation); Neospora caninum [Mueller 2008]
- paromomycin analysis of binding and dissociation constants with PDI and PDI domain deletion mutants; Homo sapiens [Horibe 2008]
- Pentachlorophenol (inhibits PDI 3,3',5-triiodo-L-thyronine binding activity); Homo sapiens, Mus musculus, Rattus norvegicus [Okada 2010]
- peptides (study of the inhibition of enzyme catalyzed reduction of insulin by GSH by peptides of various length and amino acid composition); Bos taurus [Morjana 1991]
- phenyl vinyl sulfonate; Homo sapiens [Ali Khan 2014]
- Phenylarsine oxide (complete inhibition at 0.01-0.1 mM in vivo); Homo sapiens [Bell 2007]
- protein DS61; Plasmodium falciparum [Mouray 2007]
- quercetin 3-rutinoside; Homo sapiens [Ali Khan 2014]
- quercetin-3-rutinoside; Homo sapiens, Mus musculus [Soares Moretti 2017, Lin 2015]
- ribostamycin (aminoglycoside antibiotic, inhibits the chaperone activity of PDI, isomerase activity is not inhibited); Bos taurus [Horibe 2001]
- ribostamycin analysis of binding and dissociation constants with PDI and PDI domain deletion mutants; Homo sapiens [Horibe 2008]
- S-nitrosocysteine (S-nitrosates endogenous or overexpressed PDI in HEK-293T cells); Homo sapiens [Fernandes 2009]
- sisomycin analysis of binding and dissociation constants with PDI and PDI domain deletion mutants; Homo sapiens [Horibe 2008]
- Somatostatin; Homo sapiens [Denisov 2009]
- streptomycin analysis of binding and dissociation constants with PDI and PDI domain deletion mutants; Homo sapiens [Horibe 2008]
- tert-2-hexenal (32% inhibition at 1 mM); Bos taurus [Liu 2004]
- tetrabromobisphenyl A (TBBPA, inhibits PDI 3,3',5-triiodo-L-thyronine binding activity); Homo sapiens, Mus musculus, Rattus norvegicus [Okada 2010]
- tetrachlorobisphenyl A (TCBPA, inhibits PDI 3,3',5-triiodo-L-thyronine binding activity); Homo sapiens, Mus musculus, Rattus norvegicus [Okada 2010]
- thionitrobenzoic acid (molecular docking simulation into the redox-active site, residues C37, G38, H39, C40. Inhibitor binds to hydrophobic amino acidsA34, W36, C37, C40, H39, T68 and F80. The redox inhibitory conformations are energetically and statistically favored); Homo sapiens [Gowthaman 2008]
- tizoxanide (deacetylated metabolite of nitazoxanide); Neospora caninum [Mueller 2008]
- tocinoic acid; Neospora caninum [Mueller 2008]
- Vancomycin analysis of binding and dissociation constants with PDI and PDI domain deletion mutants; Homo sapiens [Horibe 2008]
- vincristine inhibits chaperone activity but not isomerase activity of both isoforms PDI and P5 in vitro. A 100:1 molar ratio of vincristine to enzyme is sufficient to almost completely inhibit chaperone activity; Homo sapiens [Horibe 2008]
- zinc bacitracin (specific inhibition; specific inhibition; specific inhibition); Haemaphysalis longicornis [Liao 2007]
- Zn2+ (1 mM, 70% inhibition); Glycine max [Kainuma 1995]

Ki:
- pseudo-first-order and second-order kinetics; Bos taurus [Liu 2004]
- 0.124 mM for N-ethylmaleimide (pH 6.3, 38°C); Bos taurus [Liu 2004]
- 0.179 mM for iodoacetate (pH 6.3, 38°C); Bos taurus [Liu 2004]
- 0.311 mM for iodoacetamide (pH 6.3, 38°C); Bos taurus [Liu 2004]
- 0.447 mM for acrolein (pH 6.3, 38°C); Bos taurus [Liu 2004]

IC50:
- 0.0123 mM for quercetin-3-rutinoside (at pH 7.4 and 25°C); Mus musculus [Lin 2015]
- 0.014 mM for isoquercetin (at pH 7.4 and 25°C); Mus musculus [Lin 2015]
- 0.02 mM for bacitracin F (in 100 mM potassium phosphate and 1 mm EDTA (pH 7.4), at 22°C); Bos taurus [Dickerhof 2011]
- 0.04 mM for bacitracin H (in 100 mM potassium phosphate and 1 mm EDTA (pH 7.4), at 22°C); Bos taurus [Dickerhof 2011]
- 0.07 mM for bacitracin (commercial bacitracin, in 100 mM potassium phosphate and 1 mm EDTA (pH 7.4), at 22°C); Bos taurus [Dickerhof 2011]
- 0.0811 mM for bacitracin (pH and temperature not specified in the publication); Leishmania major [Ben Khalaf 2012]
- 0.172 mM for bacitracin (using denatured-reduced lysozyme as substrate, at pH 7.0, temperature not specified in the publication); Entamoeba histolytica [Ramos 2011]
- 0.334 mM for bacitracin (using scrambled reoxidized lysozyme as substrate, at pH 7.0, temperature not specified in the publication); Entamoeba histolytica [Ramos 2011]
- 0.43 mM for protein DS61 (isozyme PDI-22); Plasmodium falciparum [Mouray 2007]
- 0.59 mM for bacitracin A (in 100 mM potassium phosphate and 1 mm EDTA (pH 7.4), at 22°C); Bos taurus [Dickerhof 2011]
- 1.05 mM for bacitracin B (in 100 mM potassium phosphate and 1 mm EDTA (pH 7.4), at 22°C); Bos taurus [Dickerhof 2011]
- 1.137 mM for bacitracin (using insulin as substrate, at pH 7.0, temperature not specified in the publication); Entamoeba histolytica [Ramos 2011]

KM:
- Km for scrambled ribonuclease: 0.023 mg/ml; Bos taurus [Hillson 1980]
- folding kinetics of linear and cyclic kalata B1; Oldenlandia affinis [Gruber 2007]
- kinetic analysis of the RB60-RB47 complex, overview; Chlamydomonas reinhardtii [Alergand 2006]
- kinetics; Leishmania amazonensis [Hong 2007]
- kinetics and kinetic mechanism of DsbB, overview; Escherichia coli [Tapley 2007]
- light scattering and fluorescence measurement kinetics of wild-type PDI and mutant abb'a' lacking the C-terminal domain c, overview; Homo sapiens [Tian 2004]
- redox equilibrium measurements of wild-type and mutant C90A/C97A enzymes, determination of oxidase and isomerase activities; Saccharomyces cerevisiae [Wilkinson 2005]
- refolding reaction obeys almost first-order kinetics with respect to PDI concentration; Humicola insolens [Nohara 2007]
- 0.0011 mM for scrambled ribonuclease (scrambled); Bos taurus [Kajino 1998]
- 0.002 mM for ribonuclease (dithiothreitol, with scrambled ribonuclease as substrate); Saccharomyces cerevisiae [Mizunaga 1990]
- 0.002 mM for ribonuclease (scrambled); Triticum aestivum [De Azevedo 1984]
- 0.003 mM for dithiothreitol (with scrambled ribonuclease as substrate); Bos taurus [Mizunaga 1990]
- 0.0033 mM for scrambled ribonuclease (scrambled); Humicola insolens [Kajino 1998]
- 0.005 mM for insulin-(SS); Rattus norvegicus [Gilbert 1998]
- 0.0054 mM for dithiothreitol; Bos taurus [Hillson 1980]
- 0.007 mM for RNAse A (wild-type PDI); Homo sapiens [Denisov 2009]
- 0.01 mM for ribonuclease (scrambled, with dithiothreitol as substrate); Saccharomyces cerevisiae [Mizunaga 1990]
- 0.0116 mM for scrambled reoxidized lysozyme (pH 7.0, temperature not specified in the publication); Entamoeba histolytica [Ramos 2011]
- 0.02 mM for scrambled RNAse (scrambled, with dithiothreitol as substrate); Bos taurus [Mizunaga 1990]
- 0.0253 mM for denatured-reduced lysozyme (pH 7.0, temperature not specified in the publication); Entamoeba histolytica [Ramos 2011]
- 0.028 mM for RNase (refolding of RNase); Homo sapiens [Langenbach 1999]
- 0.036 mM for RNAse A (mutant PDI without Cys in domain a'); Homo sapiens [Denisov 2009]
- 0.05 mM for RNAse A (mutant PDI without two Cys in domains a' and a); Homo sapiens [Denisov 2009]
- 0.063 mM for RNase (refolding of RNase); Homo sapiens [Langenbach 1999]
- 0.2 mM for 2-mercaptoethanol (with scrambled ribonuclease as substrate); Saccharomyces cerevisiae [Mizunaga 1990]
- 0.8 mM for 2-mercaptoethanol (with scrambled ribonuclease as substrate); Bos taurus [Mizunaga 1990]
- 1 mM for cysteine (with scrambled ribonuclease as substrate); Saccharomyces cerevisiae [Mizunaga 1990]
- 17 mM for GSH; Rattus norvegicus [Gilbert 1998]
- 2.026 mM for Insulin (pH 7.0, temperature not specified in the publication); Entamoeba histolytica [Ramos 2011]
- 3 mM for cysteine (GSH, with scrambled ribonuclease as substrate); Saccharomyces cerevisiae [Mizunaga 1990]
- 3 mM for cysteine (glutathione, with scrambled ribonuclease as substrate); Bos taurus [Mizunaga 1990]
- 5 mM for GSH (with scrambled ribonuclease as substrate); Bos taurus [Mizunaga 1990]

kcat:
- 0.000028 s-1 for RNase (refolding of RNase); Homo sapiens [Langenbach 1999]
- 0.0011 s-1 for RNase (refolding of RNase); Homo sapiens [Langenbach 1999]
- 0.017 s-1 for sRNase; Homo sapiens [Schwaller 2003]

Specific activity:
- ATPase activity, Holmgren's turbimetric method for reductive activity measurement utilizing bovine insulin; Pyrococcus furiosus [Pedone 2004]
- 0.175 µmol/min/mg (isoform PDIL5A, at pH 7.5 and 25°C); Triticum aestivum [Kimura 2015]
- 0.179 µmol/min/mg (isoform PDIL4D, at pH 7.5 and 25°C); Triticum aestivum [Kimura 2015]
- 0.287 µmol/min/mg (isoform PDIL2, at pH 7.5 and 25°C); Triticum aestivum [Kimura 2015]
- 0.665 µmol/min/mg (isoform PDIL1B, at pH 7.5 and 25°C); Triticum aestivum [Kimura 2015]
- 0.736 µmol/min/mg (isoform PDIL1Aalpha, at pH 7.5 and 25°C); Triticum aestivum [Kimura 2015]

Function:
- malfunction (PDI inhibition or silencing increases apoptosis and inhibits migration and adhesion of endothelial cells, overview); Homo sapiens [Tian 2009]
- malfunction (PDIA6-deficient cells hyperrespond to endoplasmic reticulum stress with sustained autophosphorylation of inositol-requiring enzyme 1alpha and splicing of XBP1 mRNA, resulting in exaggerated upregulation of UPR target genes and increased apoptosis. In vivo, PDIA6-deficient Caenorhabditis elegans exhibits constitutive unfolded protein response and fails to complete larval development); Caenorhabditis elegans [Eletto 2014]
- malfunction (PDIL2-3 knockdown causes aberrant accumulation of prolamins in endoplasmic reticulum-derived type-I protein bodies whereas the oxidative folding of vacuole-targeted proteins, such as proglutelins and alpha-globulin, is hardly affected. PDIL2-3 knockdown inhibits the accumulation of Cys-rich 10-kD prolamin in the core of type-I protein bodies); Oryza sativa [Onda 2011]
- malfunction (TXNDC5 knockdown in lung cancer cells inhibits cell proliferation and represses anchorage-independent colony formation and migration, but increases cell invasion and activation of mitogen-activated protein kinases. Knockdown of TXNDC5 sensitizes human lung cancer cells to endoplasmic reticulum (ER) stress-induced cell death. Knockdown of TXNDC5 enhances EGF-induced MAPK activation in human lung cancer cells, which may contribute to the increased invasiveness of these cells); Homo sapiens [Chawsheen 2019]
- malfunction (enzyme inhibition results ina 25% loss of vessel caliber post-injury. This is accompanied by decreased hydrogen peroxide formation and changes in collagen organization, resulting in increased arterial stiffness); Homo sapiens [Schulz 2016]
- malfunction (enzyme silencing decreases Nox1 expression and reactive oxygen species production as well as platelet-derived growth factor-induced Rac1 and RhoA activities); Oryctolagus cuniculus [Pescatore 2012]
- malfunction (enzyme silencing prevents Nox responses to angiotensin II and inhibits Akt phosphorylation in vascular cells and parasite phagocytosis in macrophages); Homo sapiens [Laurindo 2012]
- malfunction (functional inhibition of protein disulfide isomerase by S-nitrosylation may contribute to pathophysiology in both mutant superoxide dismutase 1-linked disease and sporadic amyotrophic lateral sclerosis); Homo sapiens [Walker 2010a]
- malfunction (inhibition of cell surface PDI induces a marked increase in tissue factor procoagulant function); Homo sapiens [Popescu 2010]
- malfunction (mice lacking AGR2 are viable but are highly susceptible to colitis, indicating a critical role for AGR2 in protection from disease); Mus musculus [Park 2009]
- malfunction (the anomalous behavior of PDI during a key step in oxidative regeneration may contribute to misfolding in the endoplasmic reticulum, aggregation, and neurodegenerative disease); Rattus norvegicus [Pal 2010]
- metabolism (enzyme-mediated disulfide bond exchange plays a pivotal role in the post-ligation phase of integrin alphaIIbbeta3-mediated adhesion to fibrinogen); Mesocricetus auratus [Leader 2015]
- metabolism (isoform PDI2 interacts with proteins in both the endoplasmic reticulum (ER) and nucleus, including ER-resident protein folding chaperone, BiP1, and nuclear embryo transcription factor, MEE8); Arabidopsis thaliana [Cho 2011]
- metabolism (isoform PDIL1;1 plays primary roles in both disulfide bond formation and disulfide bond reduction, which allow for redox control of protein quality and packaging); Oryza sativa Japonica Group [Onda 2014]
- metabolism (the close interdependence between Mnl1p and PDI suggests that these two proteins form a functional unit in the ER-associated degradation, ERAD, pathway); Saccharomyces cerevisiae [Sakoh-Nakatogawa 2009]
- metabolism (the enzyme is a catalyst of oxidative protein folding); Homo sapiens [Freedman 2017]
- metabolism (the enzyme is responsible for the oxidation (formation), reduction (break down) and isomerization (rearrangement) of protein disulfide bonds via disulfide interchange activity. The enzyme also has general chaperone activity); Homo sapiens [Perri 2015]
- metabolism (the enzyme participates in many important cellular events including the oxidative protein folding, the endoplasmic reticulum associated degradation, the retrieval of unassembled proteins in the early secretory pathway, and the regulation of unfolded protein response pathways); Homo sapiens [Okumura 2015]
- physiological function (FXIII-PDI activity may have a role in platelet function); Bos taurus [Lahav 2009]
- physiological function (PDI and other PDI family proteins are thought to play important roles in disulfide bond formation and isomerization in the endoplasmic reticulum); Glycine max [Iwasaki 2009]
- physiological function (PDI is a key enzyme involved in formation of correct pattern of disulfide bonds in proteins. PDI also plays an important role in the hypothalamic-pituitary-thyroid axis, mechanism, overview); Mus musculus, Homo sapiens, Rattus norvegicus [Okada 2010]
- physiological function (PDI is a multifunctional protein for catalyzing the formation, isomerization, and reduction of disulfide bonds); Homo sapiens [Fu 2010]
- physiological function (PDI is an abundant enzyme that forms, breaks, and isomerizes disulfide bonds and is therefore an important cellular defense against protein misfolding. PDI can be protective against mutant SOD1 aggregation and toxicity); Mus musculus, Homo sapiens, Rattus norvegicus [Walker 2010b]
- physiological function (PDI is required for cholera toxin intoxication but not for cholera toxin subunit A1 translocation); Bos taurus [Taylor 2011]
- physiological function (PDI1 is a virulence factor of Phytophthora parasitica and contributes to plant infection); Phytophthora parasitica [Meng 2015]
- physiological function (PDIA3 is an endoplasmic reticulum stress protein. It is induced by oxidative stress and plays a role in relation to stress regulation); Salmo salar [Huang 2009]
- physiological function (PDIL2-3 does not facilitate the oxidative folding of proglutelins); Oryza sativa [Onda 2011]
- physiological function (PDIp may function as a protein-folding catalyst for secretory digestive enzymes); Mus musculus [Fu 2009b]
- physiological function (endoplasmic reticulum stress is important in the formation of mutant superoxide dismutase 1 inclusions, and protein disulfide isomerase has an important function in ameliorating mutant superoxide dismutase 1 aggregation and toxicity); Homo sapiens [Walker 2010a]
- physiological function (enzyme overexpression has a negative impact on the initiation of chlorophyll degradation and proteolysis within chloroplasts. Enzyme overexpression in leaves induces a stay-green phenotype during darkness, where oxidative conditions favor catabolism); Arabidopsis thaliana [Tominaga 2018]
- physiological function (enzyme overexpression spontaneously enhances Nox activation and expression. In neutrophils, enzyme redox-dependently associates with p47phox and supports the respiratory burst); Homo sapiens [Laurindo 2012]
- physiological function (extracellular protein disulfide isomerase (PDI) regulates ligand-binding activity of alphaMbeta2 integrin and neutrophil recruitment during vascular inflammation. Neutrophil PDI is required for neutrophil adhesion and crawling during tumor necrosis factor-alpha-induced vascular inflammation in vivo); Mus musculus, Homo sapiens [Hahm 2013]
- physiological function (extracellular protein disulfide isomerase negatively regulates coagulation on endothelial cells through modulation of phosphatidylserine exposure); Homo sapiens [Popescu 2010]
- physiological function (isoform PDI8 functions in the oxidation of cysteines to produce disulfide bonds. It likely plays a role in folding newly-synthesized secretory proteins as they translocate across the endoplasmic reticulum membrane into the lumen); Arabidopsis thaliana [Yuen 2016]
- physiological function (isoform PDIA1 is required for agonist-triggered Nox NADPH oxidase activation and cell migration in vascular cells and macrophages. The enzyme also plays role in cytoskeleton organization); Homo sapiens [Soares Moretti 2017]
- physiological function (isoform PDIA6 limits the duration of inositol-requiring enzyme 1alpha (IRE1alpha) activity by direct binding to cysteine 148 in the lumenal domain of the sensor, which is oxidized when IRE1 is activated); Caenorhabditis elegans [Eletto 2014]
- physiological function (physiological roles of PDIA3 and PDI-P5 in sperm maturation and fertilization, overview); Sus scrofa [Akama 2010]
- physiological function (protein disulfide isomerase blocks transcription factor C/EBP-alpha translation but not transcription); Homo sapiens [Haefliger 2011]

References:
[Freedman 1988] Freedman, R.B.; Hawkins, H.C.; Murant, S.J.; Reid, L. Protein disulphide-isomerase: a homologue of thioredixin implicated in the biosynthesis of secretory proteins (1988), Biochem. Soc. Trans., 16, 96-99.
[Lambert 1984] Lambert, N.; Freedman, R.B. Chemical modification of essential residues in purified rat liver protein disulphide-isomerase (1984), Biochem. Soc. Trans., 12, 1042.
[De Azevedo 1984] De Azevedo, G.M.V.; Brockway, B.E.; Freedman, R.B.; Greenwell, P.; Roden, L.T. Protein disulphide-isomerase of mature and developing wheat (1984), Biochem. Soc. Trans., 12, 1043.
[Hillson 1980] Hillson, D.A.; Freedman, R.B. Resolution of protein disulphide-isomerase and glutathione-insulin transhydrogenase activities by covalent chromatography (1980), Biochem. J., 191, 373-388.
[Morjana 1991] Morjana, N.A.; Gilbert, H.F. Effect of protein and peptide inhibitors on the activity of protein disulfide isomerase (1991), Biochemistry, 30, 4985-4990.
[Kainuma 1995] Kainuma, K.; Ookura, T.; Kawamura, Y. Purification and characterization of protein disulfide isomerase from soybean (1995), J. Biochem., 117, 208-215.
[Hawkins 1991] Hawkins, H.C.; Freedman, R.B. The reactivities and ionization properties of the active-site dithiol groups of mammalian protein disulphide-isomerase (1991), Biochem. J., 275, 335-339.
[Gilbert 1998] Gilbert, H.F. Protein disulfide isomerase (1998), Methods Enzymol., 290, 26-50.
[Kajino 1998] Kajino, T.; Miyazaki, C.; Asami, O.; Hirai, M.; Yamada, Y.; Udaka, S. Thermophilic fungal protein disulfide isomerase (1998), Methods Enzymol., 290, 50-59.
[Mizunaga 1990] Mizunaga, T.; Katakura, Y.; Miura, T.; Maruyama, Y. Purification and characterization of yeast protein disulfide isomerase (1990), J. Biochem., 108, 846-851.
[Tsibris 1989] Tsibris, J.C.M.; Hunt, L.T.; Ballejo, G.; Barker, W.C.; Toney, L.J.; Spellacy, W.N. Selective inhibition of protein disulfide isomerase by estrogens (1989), J. Biol. Chem., 264, 13967-13970.
[Horibe 2001] Horibe, T.; Nagai, H.; Sakakibara, K.; Hagiwara, Y.; Kikuchi, M. Ribostamycin inhibits the chaperone activity of protein disulfide isomerase (2001), Biochem. Biophys. Res. Commun., 289, 967-972.
[Langenbach 1999] Langenbach, K.J.; Sottile, J. Identification of protein-disulfide isomerase activity in fibronectin (1999), J. Biol. Chem., 274, 7032-7038.
[Winter 2002] Winter, J.; Klappa, P.; Freedman, R.B.; Lilie, H.; Rudolph, R. Catalytic activity and chaperone function of human protein-disulfide isomerase are required for the efficient refolding of proinsulin (2002), J. Biol. Chem., 277, 310-317.
[Gallina 2002] Gallina, A.; Hanley, T.M.; Mandel, R.; Trahey, M.; Broder, C.C.; Viglianti, G.A.; Ryser, H.J. Inhibitors of protein-disulfide isomerase prevent cleavage of disulfide bonds in receptor-bound glycoprotein 120 and prevent HIV-1 entry (2002), J. Biol. Chem., 277, 50579-50588.
[Schwaller 2003] Schwaller, M.; Wilkinson, B.; Gilbert, H.F. Reduction-reoxidation cycles contribute to catalysis of disulfide isomerization by protein-disulfide isomerase (2003), J. Biol. Chem., 278, 7154-7159.
[Liu 2004] Liu, X.W.; Sok, D.E. Inactivation of protein disulfide isomerase by alkylators including alpha,beta-unsaturated aldehydes at low physiological pHs (2004), Biol. Chem., 385, 633-637.
[Pedone 2004] Pedone, E.; Ren, B.; Ladenstein, R.; Rossi, M.; Bartolucci, S. Functional properties of the protein disulfide oxidoreductase from the archaeon Pyrococcus furiosus: a member of a novel protein family related to protein disulfide-isomerase (2004), Eur. J. Biochem., 271, 3437-3448.
[Tian 2004] Tian, R.; Li, S.J.; Wang, D.L.; Zhao, Z.; Liu, Y.; He, R.Q. The acidic C-terminal domain stabilizes the chaperone function of protein disulfide isomerase (2004), J. Biol. Chem., 279, 48830-48835.
[Wilkinson 2005] Wilkinson, B.; Xiao, R.; Gilbert, H.F. A structural disulfide of yeast protein-disulfide isomerase destabilizes the active site disulfide of the N-terminal thioredoxin domain (2005), J. Biol. Chem., 280, 11483-11487.
[Bell 2007] Bell, S.E.; Shah, C.M.; Gordge, M.P. Protein disulfide-isomerase mediates delivery of nitric oxide redox derivatives into platelets (2007), Biochem. J., 403, 283-288.
[Mouray 2007] Mouray, E.; Moutiez, M.; Girault, S.; Sergheraert, C.; Florent, I.; Grellier, P. Biochemical properties and cellular localization of Plasmodium falciparum protein disulfide isomerase (2007), Biochimie, 89, 337-346.
[Mueller 2008] Mueller, J.; Naguleswaran, A.; Mueller, N.; Hemphill, A. Neospora caninum: Functional inhibition of protein disulfide isomerase by the broad-spectrum anti-parasitic drug nitazoxanide and other thiazolides (2008), Exp. Parasitol., 118, 80-88.
[Liao 2007] Liao, M.; Hatta, T.; Umemiya, R.; Huang, P.; Jia, H.; Gong, H.; Zhou, J.; Nishikawa, Y.; Xuan, X.; Fujisaki, K. Identification of three protein disulfide isomerase members from Haemaphysalis longicornis tick (2007), Insect Biochem. Mol. Biol., 37, 641-654.
[Tapley 2007] Tapley, T.L.; Eichner, T.; Gleiter, S.; Ballou, D.P.; Bardwell, J.C. Kinetic characterization of the disulfide bond-forming enzyme DsbB (2007), J. Biol. Chem., 282, 10263-10271.
[Gruber 2007] Gruber, C.W.; Cemazar, M.; Clark, R.J.; Horibe, T.; Renda, R.F.; Anderson, M.A.; Craik, D.J. A novel plant protein-disulfide isomerase involved in the oxidative folding of cystine knot defense proteins (2007), J. Biol. Chem., 282, 20435-20446.
[Versteeg 2007] Versteeg, H.H.; Ruf, W. Tissue factor coagulant function is enhanced by protein-disulfide isomerase independent of oxidoreductase activity (2007), J. Biol. Chem., 282, 25416-25424.
[Nohara 2007] Nohara, D.; Hizikata, H.; Asami, O. Enhancement of the activity of renatured lysozyme by protein disulfide isomerase (2007), J. Biosci. Bioeng., 104, 235-237.
[Hong 2007] Hong, B.X.; Soong, L. Identification and enzymatic activities of four protein disulfide isomerase (PDI) isoforms of Leishmania amazonensis (2007), Parasitol. Res., 102, 437-446.
[Alergand 2006] Alergand, T.; Peled-Zehavi, H.; Katz, Y.; Danon, A. The chloroplast protein disulfide isomerase RB60 reacts with a regulatory disulfide of the RNA-binding protein RB47 (2006), Plant Cell Physiol., 47, 540-548.
[Gowthaman 2008] Gowthaman, U.; Jayakanthan, M.; Sundar, D. Molecular docking studies of dithionitrobenzoic acid and its related compounds to protein disulfide isomerase: computational screening of inhibitors to HIV-1 entry (2008), BMC Bioinformatics, 9 Suppl 12, S14.
[Swiatkowska 2008] Swiatkowska, M.; Szymanski, J.; Padula, G.; Cierniewski, C.S. Interaction and functional association of protein disulfide isomerase with alphaVbeta3 integrin on endothelial cells (2008), FEBS J., 275, 1813-1823.
[Horibe 2008] Horibe, T.; Kikuchi, M.; Kawakami, K. Interaction of human protein disulfide isomerase and human P5 with drug compounds: Analysis using biosensor technology (2008), Process Biochem., 43, 1330-1337.
[Tian 2009] Tian, F.; Zhou, X.; Wikstroem, J.; Karlsson, H.; Sjoeland, H.; Gan, L.M.; Boren, J.; Akyuerek, L.M. Protein disulfide isomerase increases in myocardial endothelial cells in mice exposed to chronic hypoxia: a stimulatory role in angiogenesis (2009), Am. J. Physiol. Heart Circ. Physiol., 297, H1078-H1086.
[Fernandes 2009] Fernandes, D.C.; Manoel, A.H.; Wosniak, J.; Laurindo, F.R. Protein disulfide isomerase overexpression in vascular smooth muscle cells induces spontaneous preemptive NADPH oxidase activation and Nox1 mRNA expression: effects of nitrosothiol exposure (2009), Arch. Biochem. Biophys., 484, 197-204.
[Fu 2010] Fu, X.M.; Zhu, B.T. Human pancreas-specific protein disulfide isomerase (PDIp) can function as a chaperone independently of its enzymatic activity by forming stable complexes with denatured substrate proteins (2010), Biochem. J., 429, 157-169.
[Akama 2010] Akama, K.; Horikoshi, T.; Sugiyama, A.; Nakahata, S.; Akitsu, A.; Niwa, N.; Intoh, A.; Kakui, Y.; Sugaya, M.; Takei, K.; Imaizumi, N.; Sato, T.; Matsumoto, R.; Iwahashi, H.; Kashiwabara, S.; Baba, T.; Nakamura, M.; Toda, T. Protein disulfide isomerase-P5, down-regulated in the final stage of boar epididymal sperm maturation, catalyzes disulfide formation to inhibit protein function in oxidative refolding of reduced denatured lysozyme (2010), Biochim. Biophys. Acta, 1804, 1272-1284.
[Walker 2010a] Walker, A.K.; Farg, M.A.; Bye, C.R.; McLean, C.A.; Horne, M.K.; Atkin, J.D. Protein disulphide isomerase protects against protein aggregation and is S-nitrosylated in amyotrophic lateral sclerosis (2010), Brain, 133, 105-116.
[Pal 2010] Pal, R.; Gonzalez, V.; Narayan, M. Reshuffling activity of protein disulfide isomerase reduces refolding yield in the structure-forming step of the oxidative protein folding reaction (2010), Chem. Lett., 39, 263-265.
[Huang 2009] Huang, T.S.; Olsvik, P.A.; Kr?vel, A.; Tung, H.S.; Torstensen, B.E. Stress-induced expression of protein disulfide isomerase associated 3 (PDIA3) in Atlantic salmon (Salmo salar L.) (2009), Comp. Biochem. Physiol. B, 154, 435-442.
[Denisov 2009] Denisov, A.Y.; Maeaettaenen, P.; Dabrowski, C.; Kozlov, G.; Thomas, D.Y.; Gehring, K. Solution structure of the bb domains of human protein disulfide isomerase (2009), FEBS J., 276, 1440-1449.
[Iwasaki 2009] Iwasaki, K.; Kamauchi, S.; Wadahama, H.; Ishimoto, M.; Kawada, T.; Urade, R. Molecular cloning and characterization of soybean protein disulfide isomerase family proteins with nonclassic active center motifs (2009), FEBS J., 276, 4130-4141.
[Sakoh-Nakatogawa 2009] Sakoh-Nakatogawa, M.; Nishikawa, S.; Endo, T. Roles of protein-disulfide isomerase-mediated disulfide bond formation of yeast Mnl1p in endoplasmic reticulum-associated degradation (2009), J. Biol. Chem., 284, 11815-11825.
[Okada 2010] Okada, K.; Hashimoto, S.; Imaoka, S. Biological functions of protein disulfide isomerase as a target of phenolic endocrine-disrupting chemicals (2010), J. Health Sci., 56, 1-13.
[Fu 2009b] Fu, X.M.; Dai, X.; Ding, J.; Zhu, B.T. Pancreas-specific protein disulfide isomerase has a cell type-specific expression in various mouse tissues and is absent in human pancreatic adenocarcinoma cells: implications for its functions (2009), J. Mol. Histol., 40, 189-199.
[Walker 2010b] Walker, A. Protein disulfide isomerase and the endoplasmic reticulum in amyotrophic lateral sclerosis (2010), J. Neurosci., 30, 3865-3867.
[Park 2009] Park, S.W.; Zhen, G.; Verhaeghe, C.; Nakagami, Y.; Nguyenvu, L.T.; Barczak, A.J.; Killeen, N.; Erle, D.J. The protein disulfide isomerase AGR2 is essential for production of intestinal mucus (2009), Proc. Natl. Acad. Sci. USA, 106, 6950-6955.
[Lahav 2009] Lahav, J.; Karniel, E.; Bagoly, Z.; Sheptovitsky, V.; Dardik, R.; Inbal, A. Coagulation factor XIII serves as protein disulfide isomerase (2009), Thromb. Haemost., 101, 840-844.
[Popescu 2010] Popescu, N.I.; Lupu, C.; Lupu, F. Extracellular protein disulfide isomerase regulates coagulation on endothelial cells through modulation of phosphatidylserine exposure (2010), Blood, 116, 993-1001.
[Haefliger 2011] Haefliger, S.; Klebig, C.; Schaubitzer, K.; Schardt, J.; Timchenko, N.; Mueller, B.U.; Pabst, T. Protein disulfide isomerase blocks CEBPA translation and is up-regulated during the unfolded protein response in AML (2011), Blood, 117, 5931-5940.
[Ramos 2011] Ramos, M.A.; Mares, R.E.; Magana, P.D.; Rivas, I.D.; Melendez-Lopez, S.G. Entamoeba histolytica: biochemical characterization of a protein disulfide isomerase (2011), Exp. Parasitol., 128, 76-81.
[Dickerhof 2011] Dickerhof, N.; Kleffmann, T.; Jack, R.; McCormick, S. Bacitracin inhibits the reductive activity of protein disulfide isomerase by disulfide bond formation with free cysteines in the substrate-binding domain (2011), FEBS J., 278, 2034-2043.
[Taylor 2011] Taylor, M.; Banerjee, T.; Ray, S.; Tatulian, S.A.; Teter, K. Protein-disulfide isomerase displaces the cholera toxin A1 subunit from the holotoxin without unfolding the A1 subunit (2011), J. Biol. Chem., 286, 22090-22100.
[Onda 2011] Onda, Y.; Nagamine, A.; Sakurai, M.; Kumamaru, T.; Ogawa, M.; Kawagoe, Y. Distinct roles of protein disulfide isomerase and P5 sulfhydryl oxidoreductases in multiple pathways for oxidation of structurally diverse storage proteins in rice (2011), Plant Cell, 23, 210-223.
[Hahm 2013] Hahm, E.; Li, J.; Kim, K.; Huh, S.; Rogelj, S.; Cho, J. Extracellular protein disulfide isomerase regulates ligand-binding activity of alphaMbeta2 integrin and neutrophil recruitment during vascular inflammation (2013), Blood, 121; 3789-800, S1-15.
[Laurindo 2012] Laurindo, F.R.; Pescatore, L.A.; Fernandes, D.d.e..C. Protein disulfide isomerase in redox cell signaling and homeostasis (2012), Free Radic. Biol. Med., 52, 1954-1969.
[Pescatore 2012] Pescatore, L.A.; Bonatto, D.; Forti, F.L.; Sadok, A.; Kovacic, H.; Laurindo, F.R. Protein disulfide isomerase is required for platelet-derived growth factor-induced vascular smooth muscle cell migration, Nox1 NADPH oxidase expression, and RhoGTPase activation (2012), J. Biol. Chem., 287, 29290-29300.
[Eletto 2014] Eletto, D.; Eletto, D.; Dersh, D.; Gidalevitz, T.; Argon, Y. Protein disulfide isomerase A6 controls the decay of IRE1alpha signaling via disulfide-dependent association (2014), Mol. Cell, 53, 562-576.
[Cho 2011] Cho, E.J.; Yuen, C.Y.; Kang, B.H.; Ondzighi, C.A.; Staehelin, L.A.; Christopher, D.A. Protein disulfide isomerase-2 of Arabidopsis mediates protein folding and localizes to both the secretory pathway and nucleus, where it interacts with maternal effect embryo arrest factor (2011), Mol. Cells, 32, 459-475.
[Ben Khalaf 2012] Ben Khalaf, N.; De Muylder, G.; Louzir, H.; McKerrow, J.; Chenik, M. Leishmania major protein disulfide isomerase as a drug target: enzymatic and functional characterization (2012), Parasitol. Res., 110, 1911-1917.
[Soares Moretti 2017] Soares Moretti, A.I.; Martins Laurindo, F.R. Protein disulfide isomerases Redox connections in and out of the endoplasmic reticulum (2017), Arch. Biochem. Biophys., 617, 106-119 .
[Freedman 2017] Freedman, R.B.; Desmond, J.L.; Byrne, L.J.; Heal, J.W.; Howard, M.J.; Sanghera, N.; Walker, K.L.; Wallis, A.K.; Wells, S.A.; Williamson, R.A.; Roemer, R.A. Something in the way she moves The functional significance of flexibility in the multiple roles of protein disulfide isomerase (PDI) (2017), Biochim. Biophys. Acta, 1865, 1383-1394 .
[Kimura 2015] Kimura, S.; Higashino, Y.; Kitao, Y.; Masuda, T.; Urade, R. Expression and characterization of protein disulfide isomerase family proteins in bread wheat (2015), BMC Plant Biol., 15, 73 .
[Yuen 2016] Yuen, C.Y.; Shek, R.; Kang, B.H.; Matsumoto, K.; Cho, E.J.; Christopher, D.A. Arabidopsis protein disulfide isomerase-8 is a type I endoplasmic reticulum transmembrane protein with thiol-disulfide oxidase activity (2016), BMC Plant Biol., 16, 181 .
[Tominaga 2018] Tominaga, J.; Nakahara, Y.; Horikawa, D.; Tanaka, A.; Kondo, M.; Kamei, Y.; Takami, T.; Sakamoto, W.; Unno, K.; Sakamoto, A.; Shimada, H. Overexpression of the protein disulfide isomerase AtCYO1 in chloroplasts slows dark-induced senescence in Arabidopsis (2018), BMC Plant Biol., 18, 80 .
[Onda 2014] Onda, Y.; Kobori, Y. Differential activity of rice protein disulfide isomerase family members for disulfide bond formation and reduction (2014), FEBS Open Bio, 4, 730-734 .
[Okumura 2015] Okumura, M.; Kadokura, H.; Inaba, K. Structures and functions of protein disulfide isomerase family members involved in proteostasis in the endoplasmic reticulum (2015), Free Radic. Biol. Med., 83, 314-322 .
[Perri 2015] Perri, E.R.; Thomas, C.J.; Parakh, S.; Spencer, D.M.; Atkin, J.D. The unfolded protein response and the role of protein disulfide isomerase in neurodegeneration (2015), Front. Cell Dev. Biol., 3, 80 .
[Ali Khan 2014] Ali Khan, H.; Mutus, B. Protein disulfide isomerase a multifunctional protein with multiple physiological roles (2014), Front. Chem., 2, 70 .
[Meng 2015] Meng, Y.; Zhang, Q.; Zhang, M.; Gu, B.; Huang, G.; Wang, Q.; Shan, W. The protein disulfide isomerase 1 of Phytophthora parasitica (PpPDI1) is associated with the haustoria-like structures and contributes to plant infection (2015), Front. Plant Sci., 6, 632 .
[Schulz 2016] Schulz, E.; Muenzel, T. Lumen size matters role of protein disulfide isomerase A1 in vascular remodeling (2016), Hypertension, 67, 488-489 .
[Lin 2015] Lin, L.; Gopal, S.; Sharda, A.; Passam, F.; Bowley, S.R.; Stopa, J.; Xue, G.; Yuan, C.; Furie, B.C.; Flaumenhaft, R.; Huang, M.; Furie, B. Quercetin-3-rutinoside inhibits protein disulfide isomerase by binding to its b'x domain (2015), J. Biol. Chem., 290, 23543-23552 .
[Kaplan 2015] Kaplan, A.; Gaschler, M.M.; Dunn, D.E.; Colligan, R.; Brown, L.M.; Palmer, A.G.; Lo, D.C.; Stockwell, B.R. Small molecule-induced oxidation of protein disulfide isomerase is neuroprotective (2015), Proc. Natl. Acad. Sci. USA, 112, E2245-E2252 .
[Leader 2015] Leader, A.; Mor-Cohen, R.; Ram, R.; Sheptovitsky, V.; Seligsohn, U.; Rosenberg, N.; Lahav, J. The role of protein disulfide isomerase in the post-ligation phase of beta3 integrin-dependent cell adhesion (2015), Thromb. Res., 136, 1259-1265 .
[Chawsheen 2019] Chawsheen, H.A.; Jiang, H.; Ying, Q.; Ding, N.; Thapa, P.; Wei, Q. The redox regulator sulfiredoxin forms a complex with thioredoxin domain-containing 5 protein in response to ER stress in lung cancer cells (2019), J. Biol. Chem., 294, 8991-9006 .